PPM1G: innate immunity interactions
Curated in InnateDB. Organism: Homo sapiens.

Complex of 10 interactors (physical association). anti tag coimmunoprecipitation, epithelial cell, embryonic kidney cell line, PMID 21903422
Complex of 13 interactors (physical association). anti tag coimmunoprecipitation, epithelial cell, embryonic kidney cell line, PMID 21903422
Ubiquitination reaction involving PPM1G and UBB (ubiquitination reaction). ubiquitinase assay, T cell, T-lymphocyte cell line, PMID 24816145